Organism: Homo sapiens

Subunits
Actin-like protein 6A (ACTL6A, UniProt O96019). Involved in transcriptional activation and repression of select genes by chromatin remodeling (alteration of DNA-nucleosome topology). Required for maximal ATPase activity of SMARCA4/BRG1/BAF190A and for association of the SMARCA4/BRG1/BAF190A containing remodeling complex BAF with chromatin/nuclear matrix. Belongs to the neural progenitors-specific chromatin remodeling complex (npBAF complex) and is required for the proliferation of neural progenitors. During neural development a switch from a stem/progenitor to a post-mitotic chromatin remodeling mechanism occurs as neurons exit the cell cycle and become committed to their adult state. The transition from proliferating neural stem/progenitor cells to post-mitotic neurons requires a switch in subunit composition of the npBAF and nBAF complexes. As neural progenitors exit mitosis and differentiate into neurons, npBAF complexes which contain ACTL6A/BAF53A and PHF10/BAF45A, are exchanged for homologous alternative ACTL6B/BAF53B and DPF1/BAF45B or DPF3/BAF45C subunits in neuron-specific complexes (nBAF). The npBAF complex is essential for the self-renewal/proliferative capacity of the multipotent neural stem cells. The nBAF complex along with CREST plays a role regulating the activity of genes essential for dendrite growth (By similarity). Component of the NuA4 histone acetyltransferase (HAT) complex which is involved in transcriptional activation of select genes principally by acetylation of nucleosomal histones H4 and H2A. This modification may both alter nucleosome - DNA interactions and promote interaction of the modified histones with other proteins which positively regulate transcription. This complex may be required for the activation of transcriptional programs associated with oncogene and proto-oncogene mediated growth induction, tumor suppressor mediated growth arrest and replicative senescence, apoptosis, and DNA repair. NuA4 may also play a direct role in DNA repair when recruited to sites of DNA damage. Putative core component of the chromatin remodeling INO80 complex which is involved in transcriptional regulation, DNA replication and probably DNA repair.
Bromodomain-containing protein 8 (BRD8, UniProt Q9H0E9). May act as a coactivator during transcriptional activation by hormone-activated nuclear receptors (NR). Isoform 2 stimulates transcriptional activation by AR/DHTR, ESR1/NR3A1, RXRA/NR2B1 and THRB/ERBA2. At least isoform 1 and isoform 2 are components of the NuA4 histone acetyltransferase (HAT) complex which is involved in transcriptional activation of select genes principally by acetylation of nucleosomal histones H4 and H2A. This modification may both alter nucleosome - DNA interactions and promote interaction of the modified histones with other proteins which positively regulate transcription. This complex may be required for the activation of transcriptional programs associated with oncogene and proto-oncogene mediated growth induction, tumor suppressor mediated growth arrest and replicative senescence, apoptosis, and DNA repair. NuA4 may also play a direct role in DNA repair when recruited to sites of DNA damage. Component of a SWR1-like complex that specifically mediates the removal of histone H2A.Z/H2AFZ from the nucleosome.
DNA methyltransferase 1-associated protein 1 (DMAP1, UniProt Q9NPF5). Involved in transcription repression and activation. Its interaction with HDAC2 may provide a mechanism for histone deacetylation in heterochromatin following replication of DNA at late firing origins. Can also repress transcription independently of histone deacetylase activity. May specifically potentiate DAXX-mediated repression of glucocorticoid receptor-dependent transcription. Component of the NuA4 histone acetyltransferase (HAT) complex which is involved in transcriptional activation of select genes principally by acetylation of nucleosomal histones H4 and H2A. This modification may both alter nucleosome - DNA interactions and promote interaction of the modified histones with other proteins which positively regulate transcription. This complex may be required for the activation of transcriptional programs associated with oncogene and proto-oncogene mediated growth induction, tumor suppressor mediated growth arrest and replicative senescence, apoptosis, and DNA repair. NuA4 may also play a direct role in DNA repair when recruited to sites of DNA damage. Participates in the nuclear localization of URI1 and increases its transcriptional corepressor activity.
E1A-binding protein p400 (EP400, UniProt Q96L91), EC 3.6.4.-. Component of the NuA4 histone acetyltransferase complex which is involved in transcriptional activation of select genes principally by acetylation of nucleosomal histones H4 and H2A. This modification may both alter nucleosome - DNA interactions and promote interaction of the modified histones with other proteins which positively regulate transcription. May be required for transcriptional activation of E2F1 and MYC target genes during cellular proliferation. The NuA4 complex ATPase and helicase activities seem to be, at least in part, contributed by the association of RUVBL1 and RUVBL2 with EP400. May regulate ZNF42 transcription activity. Component of a SWR1-like complex that specifically mediates the removal of histone H2A.Z/H2AFZ from the nucleosome.
Enhancer of polycomb homolog 1 (EPC1, UniProt Q9H2F5). Component of the NuA4 histone acetyltransferase (HAT) complex which is involved in transcriptional activation of select genes principally by acetylation of nucleosomal histones H4 and H2A. This modification may both alter nucleosome - DNA interactions and promote interaction of the modified histones with other proteins which positively regulate transcription. This complex may be required for the activation of transcriptional programs associated with oncogene and proto-oncogene mediated growth induction, tumor suppressor mediated growth arrest and replicative senescence, apoptosis, and DNA repair. NuA4 may also play a direct role in DNA repair when directly recruited to sites of DNA damage.
RuvB-like 1 (RUVBL1, UniProt Q9Y265), EC 3.6.4.12. Possesses single-stranded DNA-stimulated ATPase and ATP-dependent DNA helicase (3' to 5') activity; hexamerization is thought to be critical for ATP hydrolysis and adjacent subunits in the ring-like structure contribute to the ATPase activity. Component of the NuA4 histone acetyltransferase complex which is involved in transcriptional activation of select genes principally by acetylation of nucleosomal histones H4 and H2A. This modification may both alter nucleosome - DNA interactions and promote interaction of the modified histones with other proteins which positively regulate transcription. This complex may be required for the activation of transcriptional programs associated with oncogene and proto-oncogene mediated growth induction, tumor suppressor mediated growth arrest and replicative senescence, apoptosis, and DNA repair. The NuA4 complex ATPase and helicase activities seem to be, at least in part, contributed by the association of RUVBL1 and RUVBL2 with EP400. NuA4 may also play a direct role in DNA repair when recruited to sites of DNA damage. Proposed core component of the chromatin remodeling INO80 complex which is involved in transcriptional regulation, DNA replication and probably DNA repair. Plays an essential role in oncogenic transformation by MYC and also modulates transcriptional activation by the LEF1/TCF1-CTNNB1 complex. Essential for cell proliferation. May be able to bind plasminogen at cell surface and enhance plasminogen activation.
RuvB-like 2 (RUVBL2, UniProt Q9Y230), EC 3.6.4.12. Possesses single-stranded DNA-stimulated ATPase and ATP-dependent DNA helicase (5' to 3') activity; hexamerization is thought to be critical for ATP hydrolysis and adjacent subunits in the ring-like structure contribute to the ATPase activity. Component of the NuA4 histone acetyltransferase complex which is involved in transcriptional activation of select genes principally by acetylation of nucleosomal histones H4 and H2A. This modification may both alter nucleosome - DNA interactions and promote interaction of the modified histones with other proteins which positively regulate transcription. This complex may be required for the activation of transcriptional programs associated with oncogene and proto-oncogene mediated growth induction, tumor suppressor mediated growth arrest and replicative senescence, apoptosis, and DNA repair. The NuA4 complex ATPase and helicase activities seem to be, at least in part, contributed by the association of RUVBL1 and RUVBL2 with EP400. NuA4 may also play a direct role in DNA repair when recruited to sites of DNA damage. Proposed core component of the chromatin remodeling INO80 complex which is involved in transcriptional regulation, DNA replication and probably DNA repair. Plays an essential role in oncogenic transformation by MYC and also modulates transcriptional activation by the LEF1/TCF1-CTNNB1 complex. May also inhibit the transcriptional activity of ATF2.
Helicase SRCAP (SRCAP, UniProt Q6ZRS2), EC 3.6.4.-. Catalytic component of the SRCAP complex which mediates the ATP-dependent exchange of histone H2AZ/H2B dimers for nucleosomal H2A/H2B, leading to transcriptional regulation of selected genes by chromatin remodeling. Acts as a coactivator for CREB-mediated transcription, steroid receptor-mediated transcription, and Notch-mediated transcription.
Transformation/transcription domain-associated protein (TRRAP, UniProt Q9Y4A5). Adapter protein, which is found in various multiprotein chromatin complexes with histone acetyltransferase activity (HAT), which gives a specific tag for epigenetic transcription activation. Component of the NuA4 histone acetyltransferase complex which is responsible for acetylation of nucleosomal histones H4 and H2A. Plays a central role in MYC transcription activation, and also participates in cell transformation by MYC. Required for p53/TP53-, E2F1- and E2F4-mediated transcription activation. Also involved in transcription activation mediated by the adenovirus E1A, a viral oncoprotein that deregulates transcription of key genes. Probably acts by linking transcription factors such as E1A, MYC or E2F1 to HAT complexes such as STAGA thereby allowing transcription activation. Probably not required in the steps following histone acetylation in processes of transcription activation. May be required for the mitotic checkpoint and normal cell cycle progression. Component of a SWR1-like complex that specifically mediates the removal of histone H2A.Z/H2AFZ from the nucleosome.
Vacuolar protein sorting-associated protein 72 homolog (VPS72, UniProt Q15906). Could be a DNA-binding transcriptional regulator. May be involved in chromatin modification and remodeling.

Enzyme or complex: DMAP1-associated complex